MNXR162772: reaction in the MetaNetX namespace

Reaction: Isobutanoylphosphate + ADP = 2-methylpropanoate + ATP
Not balanced or not checked.

The same reaction in each source database:
- BiGG SR3: ATP C10H12N5O13P3 + Isobutyric acid = ADP C10H12N5O10P2 + H+ + Isobutanoylphosphate
